Target: TRIM49C
Organism: Homo sapiens
Identifier: P0CI26
Protein name: Tripartite motif-containing protein 49C

Regulation collected from pathway and interaction resources:
- BIRC6+RPS27A complex activates TRIM49C [SIGNOR; PMID 34199813]
- BIRC6+UBA52 complex activates TRIM49C [SIGNOR; PMID 34199813]
- BIRC6+UBB complex activates TRIM49C [SIGNOR; PMID 34199813]
- BIRC6+UBC complex activates TRIM49C [SIGNOR; PMID 34199813]
- RPS27A+UBE2A complex activates TRIM49C [SIGNOR; PMID 34199813]
- RPS27A+UBE2B complex activates TRIM49C [SIGNOR; PMID 34199813]
- RPS27A+UBE2C complex activates TRIM49C [SIGNOR; PMID 34199813]
- RPS27A+UBE2D1 complex activates TRIM49C [SIGNOR; PMID 34199813]
- RPS27A+UBE2D2 complex activates TRIM49C [SIGNOR; PMID 34199813]
- RPS27A+UBE2D3 complex activates TRIM49C [SIGNOR; PMID 34199813]
- RPS27A+UBE2D4 complex activates TRIM49C [SIGNOR; PMID 34199813]
- RPS27A+UBE2E1 complex activates TRIM49C [SIGNOR; PMID 34199813]
- RPS27A+UBE2E2 complex activates TRIM49C [SIGNOR; PMID 34199813]
- RPS27A+UBE2E3 complex activates TRIM49C [SIGNOR; PMID 34199813]
- RPS27A+UBE2G1 complex activates TRIM49C [SIGNOR; PMID 34199813]
- RPS27A+UBE2G2 complex activates TRIM49C [SIGNOR; PMID 34199813]
- RPS27A+UBE2H complex activates TRIM49C [SIGNOR; PMID 34199813]
- RPS27A+UBE2I complex activates TRIM49C [SIGNOR; PMID 34199813]
- RPS27A+UBE2J1 complex activates TRIM49C [SIGNOR; PMID 34199813]
- RPS27A+UBE2J2 complex activates TRIM49C [SIGNOR; PMID 34199813]
- RPS27A+UBE2K complex activates TRIM49C [SIGNOR; PMID 34199813]
- RPS27A+UBE2L3 complex activates TRIM49C [SIGNOR; PMID 34199813]
- RPS27A+UBE2L5 complex activates TRIM49C [SIGNOR; PMID 34199813]
- RPS27A+UBE2L6 complex activates TRIM49C [SIGNOR; PMID 34199813]
- RPS27A+UBE2M complex activates TRIM49C [SIGNOR; PMID 34199813]
- RPS27A+UBE2N complex activates TRIM49C [SIGNOR; PMID 34199813]
- RPS27A+UBE2NL complex activates TRIM49C [SIGNOR; PMID 34199813]
- RPS27A+UBE2Q1 complex activates TRIM49C [SIGNOR; PMID 34199813]
- RPS27A+UBE2Q2 complex activates TRIM49C [SIGNOR; PMID 34199813]
- RPS27A+UBE2R2 complex activates TRIM49C [SIGNOR; PMID 34199813]
- RPS27A+UBE2S complex activates TRIM49C [SIGNOR; PMID 34199813]
- RPS27A+UBE2T complex activates TRIM49C [SIGNOR; PMID 34199813]
- RPS27A+UBE2U complex activates TRIM49C [SIGNOR; PMID 34199813]
- RPS27A+UBE2V1 complex activates TRIM49C [SIGNOR; PMID 34199813]
- RPS27A+UBE2V2 complex activates TRIM49C [SIGNOR; PMID 34199813]
- RPS27A+UBE2W complex activates TRIM49C [SIGNOR; PMID 34199813]
- RPS27A+UBE2Z complex activates TRIM49C [SIGNOR; PMID 34199813]
- UBA52+UBE2A complex activates TRIM49C [SIGNOR; PMID 34199813]
- UBA52+UBE2B complex activates TRIM49C [SIGNOR; PMID 34199813]
- UBA52+UBE2C complex activates TRIM49C [SIGNOR; PMID 34199813]
- UBA52+UBE2D1 complex activates TRIM49C [SIGNOR; PMID 34199813]
- UBA52+UBE2D2 complex activates TRIM49C [SIGNOR; PMID 34199813]
- UBA52+UBE2D3 complex activates TRIM49C [SIGNOR; PMID 34199813]
- UBA52+UBE2D4 complex activates TRIM49C [SIGNOR; PMID 34199813]
- UBA52+UBE2E1 complex activates TRIM49C [SIGNOR; PMID 34199813]
- UBA52+UBE2E2 complex activates TRIM49C [SIGNOR; PMID 34199813]
- UBA52+UBE2E3 complex activates TRIM49C [SIGNOR; PMID 34199813]
- UBA52+UBE2G1 complex activates TRIM49C [SIGNOR; PMID 34199813]
- UBA52+UBE2G2 complex activates TRIM49C [SIGNOR; PMID 34199813]
- UBA52+UBE2H complex activates TRIM49C [SIGNOR; PMID 34199813]
- UBA52+UBE2I complex activates TRIM49C [SIGNOR; PMID 34199813]
- UBA52+UBE2J1 complex activates TRIM49C [SIGNOR; PMID 34199813]
- UBA52+UBE2J2 complex activates TRIM49C [SIGNOR; PMID 34199813]
- UBA52+UBE2K complex activates TRIM49C [SIGNOR; PMID 34199813]
- UBA52+UBE2L3 complex activates TRIM49C [SIGNOR; PMID 34199813]
- UBA52+UBE2L5 complex activates TRIM49C [SIGNOR; PMID 34199813]
- UBA52+UBE2L6 complex activates TRIM49C [SIGNOR; PMID 34199813]
- UBA52+UBE2M complex activates TRIM49C [SIGNOR; PMID 34199813]
- UBA52+UBE2N complex activates TRIM49C [SIGNOR; PMID 34199813]
- UBA52+UBE2NL complex activates TRIM49C [SIGNOR; PMID 34199813]
- UBA52+UBE2Q1 complex activates TRIM49C [SIGNOR; PMID 34199813]
- UBA52+UBE2Q2 complex activates TRIM49C [SIGNOR; PMID 34199813]
- UBA52+UBE2R2 complex activates TRIM49C [SIGNOR; PMID 34199813]
- UBA52+UBE2S complex activates TRIM49C [SIGNOR; PMID 34199813]
- UBA52+UBE2T complex activates TRIM49C [SIGNOR; PMID 34199813]
- UBA52+UBE2U complex activates TRIM49C [SIGNOR; PMID 34199813]
- UBA52+UBE2V1 complex activates TRIM49C [SIGNOR; PMID 34199813]
- UBA52+UBE2V2 complex activates TRIM49C [SIGNOR; PMID 34199813]
- UBA52+UBE2W complex activates TRIM49C [SIGNOR; PMID 34199813]
- UBA52+UBE2Z complex activates TRIM49C [SIGNOR; PMID 34199813]
- UBB+UBE2A complex activates TRIM49C [SIGNOR; PMID 34199813]
- UBB+UBE2B complex activates TRIM49C [SIGNOR; PMID 34199813]
- UBB+UBE2C complex activates TRIM49C [SIGNOR; PMID 34199813]
- UBB+UBE2D1 complex activates TRIM49C [SIGNOR; PMID 34199813]
- UBB+UBE2D2 complex activates TRIM49C [SIGNOR; PMID 34199813]
- UBB+UBE2D3 complex activates TRIM49C [SIGNOR; PMID 34199813]
- UBB+UBE2D4 complex activates TRIM49C [SIGNOR; PMID 34199813]
- UBB+UBE2E1 complex activates TRIM49C [SIGNOR; PMID 34199813]
- UBB+UBE2E2 complex activates TRIM49C [SIGNOR; PMID 34199813]
- UBB+UBE2E3 complex activates TRIM49C [SIGNOR; PMID 34199813]
- UBB+UBE2G1 complex activates TRIM49C [SIGNOR; PMID 34199813]
- UBB+UBE2G2 complex activates TRIM49C [SIGNOR; PMID 34199813]
- UBB+UBE2H complex activates TRIM49C [SIGNOR; PMID 34199813]
- UBB+UBE2I complex activates TRIM49C [SIGNOR; PMID 34199813]
- UBB+UBE2J1 complex activates TRIM49C [SIGNOR; PMID 34199813]
- UBB+UBE2J2 complex activates TRIM49C [SIGNOR; PMID 34199813]
- UBB+UBE2K complex activates TRIM49C [SIGNOR; PMID 34199813]
- UBB+UBE2L3 complex activates TRIM49C [SIGNOR; PMID 34199813]
- UBB+UBE2L5 complex activates TRIM49C [SIGNOR; PMID 34199813]
- UBB+UBE2L6 complex activates TRIM49C [SIGNOR; PMID 34199813]
- UBB+UBE2M complex activates TRIM49C [SIGNOR; PMID 34199813]
- UBB+UBE2N complex activates TRIM49C [SIGNOR; PMID 34199813]
- UBB+UBE2NL complex activates TRIM49C [SIGNOR; PMID 34199813]
- UBB+UBE2Q1 complex activates TRIM49C [SIGNOR; PMID 34199813]
- UBB+UBE2Q2 complex activates TRIM49C [SIGNOR; PMID 34199813]
- UBB+UBE2R2 complex activates TRIM49C [SIGNOR; PMID 34199813]
- UBB+UBE2S complex activates TRIM49C [SIGNOR; PMID 34199813]
- UBB+UBE2T complex activates TRIM49C [SIGNOR; PMID 34199813]
- UBB+UBE2U complex activates TRIM49C [SIGNOR; PMID 34199813]
- UBB+UBE2V1 complex activates TRIM49C [SIGNOR; PMID 34199813]
- UBB+UBE2V2 complex activates TRIM49C [SIGNOR; PMID 34199813]
- UBB+UBE2W complex activates TRIM49C [SIGNOR; PMID 34199813]
- UBB+UBE2Z complex activates TRIM49C [SIGNOR; PMID 34199813]
- UBC+UBE2A complex activates TRIM49C [SIGNOR; PMID 34199813]
- UBC+UBE2B complex activates TRIM49C [SIGNOR; PMID 34199813]
- UBC+UBE2C complex activates TRIM49C [SIGNOR; PMID 34199813]
- UBC+UBE2D1 complex activates TRIM49C [SIGNOR; PMID 34199813]
- UBC+UBE2D2 complex activates TRIM49C [SIGNOR; PMID 34199813]
- UBC+UBE2D3 complex activates TRIM49C [SIGNOR; PMID 34199813]
- UBC+UBE2D4 complex activates TRIM49C [SIGNOR; PMID 34199813]
- UBC+UBE2E1 complex activates TRIM49C [SIGNOR; PMID 34199813]
- UBC+UBE2E2 complex activates TRIM49C [SIGNOR; PMID 34199813]
- UBC+UBE2E3 complex activates TRIM49C [SIGNOR; PMID 34199813]
- UBC+UBE2G1 complex activates TRIM49C [SIGNOR; PMID 34199813]
- UBC+UBE2G2 complex activates TRIM49C [SIGNOR; PMID 34199813]
- UBC+UBE2H complex activates TRIM49C [SIGNOR; PMID 34199813]
- UBC+UBE2I complex activates TRIM49C [SIGNOR; PMID 34199813]
- UBC+UBE2J1 complex activates TRIM49C [SIGNOR; PMID 34199813]
- UBC+UBE2J2 complex activates TRIM49C [SIGNOR; PMID 34199813]
- UBC+UBE2K complex activates TRIM49C [SIGNOR; PMID 34199813]
- UBC+UBE2L3 complex activates TRIM49C [SIGNOR; PMID 34199813]
- UBC+UBE2L5 complex activates TRIM49C [SIGNOR; PMID 34199813]
- UBC+UBE2L6 complex activates TRIM49C [SIGNOR; PMID 34199813]
- UBC+UBE2M complex activates TRIM49C [SIGNOR; PMID 34199813]
- UBC+UBE2N complex activates TRIM49C [SIGNOR; PMID 34199813]
- UBC+UBE2NL complex activates TRIM49C [SIGNOR; PMID 34199813]
- UBC+UBE2Q1 complex activates TRIM49C [SIGNOR; PMID 34199813]
- UBC+UBE2Q2 complex activates TRIM49C [SIGNOR; PMID 34199813]
- UBC+UBE2R2 complex activates TRIM49C [SIGNOR; PMID 34199813]
- UBC+UBE2S complex activates TRIM49C [SIGNOR; PMID 34199813]
- UBC+UBE2T complex activates TRIM49C [SIGNOR; PMID 34199813]
- UBC+UBE2U complex activates TRIM49C [SIGNOR; PMID 34199813]
- UBC+UBE2V1 complex activates TRIM49C [SIGNOR; PMID 34199813]
- UBC+UBE2V2 complex activates TRIM49C [SIGNOR; PMID 34199813]
- UBC+UBE2W complex activates TRIM49C [SIGNOR; PMID 34199813]
- UBC+UBE2Z complex activates TRIM49C [SIGNOR; PMID 34199813]

Intercellular roles and location: intracellular